Text mining of the figure suggests these Homo sapiens genes: IL6, TNF, CXCL8, IL1B

Caption: Schematic summary of SARS‐CoV‐2‐induced lung injury and inflammatory responses associated with COVID 19 on the human organ chip model system. Following SARS‐CoV‐2 exposure, virus particles invade the alveolar epithelium and endothelium and replicate violently in human epithelial cells. The viral infection can activate the host antiviral defense or immune response, including the activation of innate immune responses (e.g., IFN‐I signaling pathway) in epithelial cells and JAK‐STAT signaling pathway in endothelial cells. The cytokines or chemokines released from infected cells can recruit circulating immune cells (such as CD14+ monocytes) to infected sites and initiate inflammatory responses. This process further exacerbates the disruption of alveolus‐capillary barrier integrity, leading to lung injury.
Paper: Biomimetic Human Disease Model of SARS‐CoV‐2‐Induced Lung Injury and Immune Responses on Organ Chip System. Min Zhang, et al. Adv Sci (Weinh). 2020 Oct 24 ;8(3):2002928. PMC7646023, F8
Pathway figure: Schematic summary of SARS‐CoV‐2‐induced lung injury and inflammatory responses associated with COVID 19 on the human organ chip model system
